Pathway: chitin degradation
Organism: Vibrio vulnificus

Class: Glycan degradation

Member: Beta-hexosaminidase, gene hex, UniProt Q04786, EC 3.2.1.52
  Hydrolysis of terminal non-reducing N-acetyl-D-hexosamine residues in N-acetyl-beta-D-hexosaminides.
